Enteropathogenic Escherichia coli Uses NleA to Inhibit NLRP3 Inflammasome Activation
Enteropathogenic Escherichia coli Uses NleA to Inhibit NLRP3 Inflammasome Activation. Hilo Yen, et al. PLoS Pathog. 2015 Sep;11(9):e1005121. PMC4557958, F7

Stimuli including PAMPs and DAMPs trigger the onset of various upstream signaling pathways, and these pathways converge to activate the NLRP3 inflammasome (left panel). The upstream positive signals promote the de-ubiquitination of NLRP3 and allow NLRP3 to begin recruitment of ASC and caspase-1. The formed mature NLRP3 inflammasome then becomes competent for enzymatically processing pro-IL-1β into IL-1β by active caspase-1. EPEC and other A/E pathogens use NleA to subvert the normal pathway leading to the assembly of the mature NLRP3 inflammasome. This blockade of the pathway occurs at stage of NLRP3 activation where NleA directly associated ubuiqtinated and non-ubiqutiinated NLRP3, which would prohibit the subsequent inflammasome assembly, resulting in dampening of the processing of pro-IL-1β for secretion.

Text mining of the figure suggests these Homo sapiens genes: PYCARD, NLRP3, IL1B
